Category: Eukaryotic ribosomal protein eL42
Organism: Homo sapiens
Source: UniProt family, family

Members (2):
RPL36A, RPL36AL